RHEA:14781: 6-carboxyhexanoate--CoA ligase

Enzyme classification: EC 6.2.1.14, 6-carboxyhexanoate--CoA ligase
Equation: heptanedioate + ATP + CoA = 6-carboxyhexanoyl-CoA + AMP + diphosphate
Left side:
- heptanedioate [pimelate(2−)]: CHEBI:36165; formula C7H10O4, charge -2; SMILES O=C([O-])CCCCCC(=O)[O-]
- ATP [ATP(4−)]: CHEBI:30616; formula C10H12N5O13P3, charge -4; SMILES Nc1ncnc2c1ncn2[C@@H]1O[C@H](COP(=O)([O-])OP(=O)([O-])OP(=O)([O-])[O-])[C@@H](O)[C@H]1O
- CoA [coenzyme A(4−)]: CHEBI:57287; formula C21H32N7O16P3S, charge -4; SMILES CC(C)(COP(=O)([O-])OP(=O)([O-])OC[C@H]1O[C@@H](n2cnc3c(N)ncnc32)[C@H](O)[C@@H]1OP(=O)([O-])[O-])[C@@H](O)C(=O)NCCC(=O)NCCS
Right side:
- 6-carboxyhexanoyl-CoA [pimeloyl-CoA(5−)]: CHEBI:57360; formula C28H41N7O19P3S, charge -5; SMILES CC(C)(COP(=O)([O-])OP(=O)([O-])OC[C@H]1O[C@@H](n2cnc3c(N)ncnc32)[C@H](O)[C@@H]1OP(=O)([O-])[O-])[C@@H](O)C(=O)NCCC(=O)NCCSC(=O)CCCCCC(=O)[O-]
- AMP [adenosine 5'-monophosphate(2−)]: CHEBI:456215; formula C10H12N5O7P, charge -2; SMILES Nc1ncnc2c1ncn2[C@@H]1O[C@H](COP(=O)([O-])[O-])[C@@H](O)[C@H]1O
- diphosphate [diphosphate(3−)]: CHEBI:33019; formula HO7P2, charge -3; SMILES O=P([O-])([O-])OP(=O)([O-])O
Reaction SMILES (left to right): O=C([O-])CCCCCC(=O)[O-].NC1=NC=NC2=C1N=CN2[C@@H]1O[C@H](COP(=O)([O-])OP(=O)([O-])OP(=O)([O-])[O-])[C@@H](O)[C@H]1O.CC(C)(COP(=O)([O-])OP(=O)([O-])OC[C@H]1O[C@@H](N2C=NC3=C2N=CN=C3N)[C@H](O)[C@@H]1OP(=O)([O-])[O-])[C@@H](O)C(=O)NCCC(=O)NCCS>>CC(C)(COP(=O)([O-])OP(=O)([O-])OC[C@H]1O[C@@H](N2C=NC3=C2N=CN=C3N)[C@H](O)[C@@H]1OP(=O)([O-])[O-])[C@@H](O)C(=O)NCCC(=O)NCCSC(=O)CCCCCC(=O)[O-].NC1=NC=NC2=C1N=CN2[C@@H]1O[C@H](COP(=O)([O-])[O-])[C@@H](O)[C@H]1O.O=P([O-])([O-])OP(=O)([O-])O
Status: approved, chemically balanced.
Gene Ontology function: GO:0042410 6-carboxyhexanoate-CoA ligase activity
Cross-references: MetaCyc 6-CARBOXYHEXANOATE--COA-LIGASE-RXN; KEGG R03209
Specific form of: a dicarboxylate + ATP + CoA = omega-dicarboxyl-CoA + AMP + diphosphate (RHEA:14289)

Enzymes curated in Swiss-Prot (53 proteins, 53 organisms):
- Lysinibacillus sphaericus (Bacillus sphaericus): bioW, 6-carboxyhexanoate--CoA ligase (P22822; experimental; PMID:1445232)
- Penicillium rubens (strain ATCC 28089 / DSM 1075 / NRRL 1951 / Wisconsin 54-1255) (Penicillium chrysogenum): aclA, Acyl-CoA ligase (B6HQT0; physiological direction left-to-right; experimental; PMID:19833221)
- Alkalihalophilus pseudofirmus (strain ATCC BAA-2126 / JCM 17055 / OF4) (Bacillus pseudofirmus): bioW, 6-carboxyhexanoate--CoA ligase (D3G0V0; by sequence model)
- Aquifex aeolicus (strain VF5): bioW, 6-carboxyhexanoate--CoA ligase (O67575; by sequence model)
- Bacillus amyloliquefaciens (Bacillus velezensis): bioW, 6-carboxyhexanoate--CoA ligase (Q70JY7; by sequence model)
- Bacillus amyloliquefaciens (strain ATCC 23350 / DSM 7 / BCRC 11601 / CCUG 28519 / NBRC 15535 / NRRL B-14393 / F): bioW, 6-carboxyhexanoate--CoA ligase (E1UV19; by sequence model)
- Bacillus atrophaeus (strain 1942): bioW, 6-carboxyhexanoate--CoA ligase (E3E2E2; by sequence model)
- Bacillus licheniformis (strain ATCC 14580 / DSM 13 / JCM 2505 / CCUG 7422 / NBRC 12200 / NCIMB 9375 / NCTC 10341 / NRRL NRS-1264 / Gibson 46): bioW, 6-carboxyhexanoate--CoA ligase (Q65ML3; by sequence model)
- Bacillus spizizenii (strain ATCC 23059 / NRRL B-14472 / W23) (Bacillus subtilis subsp. spizizenii): bioW, 6-carboxyhexanoate--CoA ligase (E0TXE1; by sequence model)
- Bacillus subtilis (strain 168): bioW, 6-carboxyhexanoate--CoA ligase (P53559)
- Bacillus subtilis (strain BSn5): bioW, 6-carboxyhexanoate--CoA ligase (E8VHU4; by sequence model)
- Bacillus velezensis (strain DSM 23117 / BGSC 10A6 / LMG 26770 / FZB42) (Bacillus amyloliquefaciens subsp. plantarum): bioW, 6-carboxyhexanoate--CoA ligase (A7Z5B6; by sequence model)
- Corynebacterium diphtheriae (strain ATCC 700971 / NCTC 13129 / Biotype gravis): bioW, 6-carboxyhexanoate--CoA ligase (Q6NGW9; by sequence model)
- Corynebacterium kroppenstedtii (strain DSM 44385 / JCM 11950 / CIP 105744 / CCUG 35717): bioWF, Biotin biosynthesis bifunctional protein BioWF (C4LK80)
- Corynebacterium pseudotuberculosis (strain FRC41): bioW, 6-carboxyhexanoate--CoA ligase (D8KN09; by sequence model)
- Cutibacterium acnes (strain DSM 16379 / KPA171202) (Propionibacterium acnes): PPA1866, Biotin biosynthesis bifunctional protein BioWF (Q6A6M4)
- Cutibacterium acnes (strain SK137) (Propionibacterium acnes): HMPREF0675_4919, Biotin biosynthesis bifunctional protein BioWF (D4H9Y2)
- Desulfovibrio desulfuricans (strain ATCC 27774 / DSM 6949 / MB): bioW, 6-carboxyhexanoate--CoA ligase (B8J3V1; by sequence model)
- Fibrobacter succinogenes (strain ATCC 19169 / S85): bioW, 6-carboxyhexanoate--CoA ligase (C9RPK4; by sequence model)
- Hydrogenobacter thermophilus (strain DSM 6534 / IAM 12695 / TK-6): bioW, 6-carboxyhexanoate--CoA ligase (D3DK66; by sequence model)
- Methanobrevibacter ruminantium (strain ATCC 35063 / DSM 1093 / JCM 13430 / OCM 146 / M1) (Methanobacterium ruminantium): bioW, 6-carboxyhexanoate--CoA ligase (D3E0R7; by sequence model)
- Methanocaldococcus infernus (strain DSM 11812 / JCM 15783 / ME): bioW, 6-carboxyhexanoate--CoA ligase (D5VQA3; by sequence model)
- Methanocaldococcus jannaschii (strain ATCC 43067 / DSM 2661 / JAL-1 / JCM 10045 / NBRC 100440) (Methanococcus jannaschii): bioW, 6-carboxyhexanoate--CoA ligase (Q58693; by sequence model)
- Methanocaldococcus sp. (strain FS406-22): bioW, 6-carboxyhexanoate--CoA ligase (D3S7P2; by sequence model)
- Methanocaldococcus vulcanius (strain ATCC 700851 / DSM 12094 / M7) (Methanococcus vulcanius): bioW, 6-carboxyhexanoate--CoA ligase (C9REY1; by sequence model)
- Methanococcus aeolicus (strain ATCC BAA-1280 / DSM 17508 / OCM 812 / Nankai-3): bioW, 6-carboxyhexanoate--CoA ligase (A6UWX4; by sequence model)
- Methanococcus maripaludis (strain C5 / ATCC BAA-1333): bioW, 6-carboxyhexanoate--CoA ligase (A4FVV0; by sequence model)
- Methanococcus maripaludis (strain C6 / ATCC BAA-1332): bioW, 6-carboxyhexanoate--CoA ligase (A9A986; by sequence model)
- Methanococcus maripaludis (strain C7 / ATCC BAA-1331): bioW, 6-carboxyhexanoate--CoA ligase (A6VHG3; by sequence model)
- Methanococcus maripaludis (strain DSM 14266 / JCM 13030 / NBRC 101832 / S2 / LL): bioW, 6-carboxyhexanoate--CoA ligase (Q6LWX9; by sequence model)
- Methanococcus vannielii (strain ATCC 35089 / DSM 1224 / JCM 13029 / OCM 148 / SB): bioW, 6-carboxyhexanoate--CoA ligase (A6UQM0; by sequence model)
- Persephonella marina (strain DSM 14350 / EX-H1): bioW, 6-carboxyhexanoate--CoA ligase (C0QSH0; by sequence model)
- Staphylococcus aureus (strain COL): bioW, 6-carboxyhexanoate--CoA ligase (Q5HDD1; by sequence model)
- Staphylococcus aureus (strain JH1): bioW, 6-carboxyhexanoate--CoA ligase (A6U4F3; by sequence model)
- Staphylococcus aureus (strain JH9): bioW, 6-carboxyhexanoate--CoA ligase (A5IVK3; by sequence model)
- Staphylococcus aureus (strain MRSA252): bioW, 6-carboxyhexanoate--CoA ligase (Q6GE10; by sequence model)
- Staphylococcus aureus (strain MSSA476): bioW, 6-carboxyhexanoate--CoA ligase (Q6G6P8; by sequence model)
- Staphylococcus aureus (strain MW2): bioW, 6-carboxyhexanoate--CoA ligase (Q8NV07; by sequence model)
- Staphylococcus aureus (strain Mu3 / ATCC 700698): bioW, 6-carboxyhexanoate--CoA ligase (A7X666; by sequence model)
- Staphylococcus aureus (strain Mu50 / ATCC 700699): bioW, 6-carboxyhexanoate--CoA ligase (P67549; by sequence model)
- Staphylococcus aureus (strain N315): bioW, 6-carboxyhexanoate--CoA ligase (P67550; by sequence model)
- Staphylococcus aureus (strain NCTC 8325 / PS 47): bioW, 6-carboxyhexanoate--CoA ligase (Q2FVJ9; by sequence model)
- Staphylococcus aureus (strain Newman): bioW, 6-carboxyhexanoate--CoA ligase (A6QJR2; by sequence model)
- Staphylococcus aureus (strain USA300): bioW, 6-carboxyhexanoate--CoA ligase (Q2FE74; by sequence model)
- Staphylococcus aureus (strain bovine RF122 / ET3-1): bioW, 6-carboxyhexanoate--CoA ligase (Q2YVY8; by sequence model)
- Staphylococcus epidermidis (strain ATCC 12228 / FDA PCI 1200): bioW, 6-carboxyhexanoate--CoA ligase (Q8CTZ3; by sequence model)
- Staphylococcus epidermidis (strain ATCC 35984 / DSM 28319 / BCRC 17069 / CCUG 31568 / BM 3577 / RP62A): bioW, 6-carboxyhexanoate--CoA ligase (Q5HKF3; by sequence model)
- Sulfurihydrogenibium azorense (strain DSM 15241 / OCM 825 / Az-Fu1): bioW, 6-carboxyhexanoate--CoA ligase (C1DW75; by sequence model)
- Sulfurihydrogenibium sp. (strain YO3AOP1): bioW, 6-carboxyhexanoate--CoA ligase (B2V6W9; by sequence model)
- Syntrophotalea carbinolica (strain DSM 2380 / NBRC 103641 / GraBd1) (Pelobacter carbinolicus): bioW, 6-carboxyhexanoate--CoA ligase (Q3A3Z7; by sequence model)
- Thermocrinis albus (strain DSM 14484 / JCM 11386 / HI 11/12): bioW, 6-carboxyhexanoate--CoA ligase (D3SN37; by sequence model)
- Thermodesulfovibrio yellowstonii (strain ATCC 51303 / DSM 11347 / YP87): bioW, 6-carboxyhexanoate--CoA ligase (B5YK86; by sequence model)
- Veillonella parvula (strain ATCC 10790 / DSM 2008 / CCUG 5123 / JCM 12972 / NCTC 11810 / Te3) (Veillonella alcalescens): bioW, 6-carboxyhexanoate--CoA ligase (D1BMT0; by sequence model)

Literature: PMID:28414710, PMID:1445232
